Pathway figure: Releases and signalling of IL-33
Paper: Critical Roles of IL-33/ST2 Pathway in Neurological Disorders. Mohammad Faruq Abd Rachman Isnadi, et al. Mediators Inflamm. 2018;2018:5346413. PMC5817350, F2
Text mining of the figure suggests these Homo sapiens genes: IL33, SIGIRR, MYD88, IRAK1, IRAK4, TRAF6
Text mining of the figure suggests these Mus musculus genes: Sigirr, Myd88, Irak1, Irak4, Traf6, Apk

Caption: Releases and signalling of IL-33. Full length of IL-33 is predominantly expressed by stromal cells, endothelial and epithelial cells, macrophages, and fibroblasts. In necrosis, IL-33 is released and binds to ST2L/IL1-RAcP heterodimer receptor, which induces signalling via TIR domain of ST2L/IL1-RAcP and recruits MyD88 and followed by IRAK1/4 and TRAF6. TRAF6 further induces either MAPK which in turns activating P38, ERK and JNK, and/or IKK pathway which activate NF-κB. Both pathways lead to the recruitment of transcription factors and proinflammatory cytokines, which consequently drives the regulatory transcription factors of Th2 cytokines and chemokines. Alternatively, binding of IL-33 to sST2 neutralises the proinflammatory effect of IL-33 as well as with SIGIRR which negatively regulates ST2L signalling pathway. In apoptosis, IL-33 is cleaved and deactivated by caspase-3/7.
